Organism: Methanopyrus kandleri (strain AV19 / DSM 6324 / JCM 9639 / NBRC 100938)

Sub-pathway: L-seryl-tRNA(Sec) from L-serine and tRNA(Sec)
Step 1 of 1: Type-2 serine--tRNA ligase, gene serS (MK1460), UniProt Q8TVD2, EC 6.1.1.11
  tRNA(Ser) + L-serine + ATP = L-seryl-tRNA(Ser) + AMP + diphosphate + H(+) [RHEA:12292]
  tRNA(Sec) + L-serine + ATP = L-seryl-tRNA(Sec) + AMP + diphosphate + H(+) [RHEA:42580]
  Cofactors: Zn(2+)
  Location: Cytoplasm
  Function: Catalyzes the attachment of serine to tRNA(Ser). Is also able to aminoacylate tRNA(Sec) with serine, to form the misacylated tRNA L-seryl-tRNA(Sec), which will be further converted into selenocysteinyl-tRNA(Sec).
  Evidence for the pathway: by sequence model

Sub-pathway: selenocysteinyl-tRNA(Sec) from L-seryl-tRNA(Sec) (archaeal/eukaryal route)
Step 1 of 2: L-seryl-tRNA(Sec) kinase, gene pstK (MK1679), UniProt Q8TUS5, EC 2.7.1.164
  L-seryl-tRNA(Sec) + ATP = O-phospho-L-seryl-tRNA(Sec) + ADP [RHEA:25037]
  Function: Specifically phosphorylates seryl-tRNA(Sec) to O-phosphoseryl-tRNA(Sec), an activated intermediate for selenocysteine biosynthesis.
Step 2 of 2: O-phosphoseryl-tRNA(Sec) selenium transferase, gene spcS (MK0672), UniProt Q8TXK0, EC 2.9.1.2
  O-phospho-L-seryl-tRNA(Sec) + selenophosphate + H2O = L-selenocysteinyl-tRNA(Sec) + 2 phosphate [RHEA:25041]
  Cofactors: pyridoxal 5'-phosphate
  Function: Converts O-phosphoseryl-tRNA(Sec) to selenocysteinyl-tRNA(Sec) required for selenoprotein biosynthesis.
  Evidence for the pathway: by similarity

Pathway: selenocysteinyl-tRNA(Sec) biosynthesis (aminoacyl-trna biosynthesis) in Methanopyrus kandleri (strain AV19 / DSM 6324 / JCM 9639 / NBRC 100938).
